Candidate Homo sapiens genes, from OCR of the figure and alias matching: PC, CAT, CA4

Caption: A. Dopamine D1 and D2 receptor homooligomers modulate adenylyl cyclase activity and cAMP accumulation in opposite ways through Gs/olf and Gi/o proteins, respectively (left panel). D1–D2 receptor heteromer activation leads to a novel signaling pathway mediated through Gq/11 protein activation, to a rapid, transient, intracellular calcium mobilization from endoplasmic reticulum (right panel). This calcium signal involves phospholipase C (PLC) and inositol-triphosphate (IP3) receptors and leads to CaMKIIα activation.B. Activation of dopamine D5 receptor homooligomers results in the mobilization of intracellular calcium involving Gq/11 and PLC activation, and extracellular calcium influx leading to a robust rise in intracellular calcium (left panel). D5-D2 receptor heteromer formation confers two roles to D2 receptor, one is the inhibition exerted by D2R on D5R-induced rise in calcium when only D5 receptor is activated (middle panel), and the ability of D2R to participate in the increase in calcium mobilization when both D5 and D2 receptors forming the heteromer are co-stimulated (right panel)
Paper: Heteromerization of dopamine D2 receptors with dopamine D1 or D5 receptors generates intracellular calcium signaling by different mechanisms. Ahmed Hasbi, et al. Curr Opin Pharmacol. ;10(1):93. PMC2818238, Figure 1
Pathway figure: Heteromerization of dopamine D2 receptors with dopamine D1 or D5 receptors generates intracellular calcium signaling by different mechanisms
